Pectins (part 5 of 10)
Mus musculus, Comparative Toxicogenomics Database, MeSH D010368

- [perfluorooctane sulfonic acid co-treated with Pectins] results in increased expression of HSD17B11 mRNA (PMID 36331819)
- [perfluorooctane sulfonic acid co-treated with Pectins] results in increased expression of HSD17B6 mRNA (PMID 36331819)
- [perfluorooctane sulfonic acid co-treated with Pectins] results in decreased expression of HSD17B7 mRNA (PMID 36331819)
- [perfluorooctane sulfonic acid co-treated with Pectins] results in decreased expression of HSD3B5 mRNA (PMID 36331819)
- [perfluorooctane sulfonic acid co-treated with Pectins] results in decreased expression of HSF2 mRNA (PMID 36331819)
- [perfluorooctane sulfonic acid co-treated with Pectins] results in increased expression of HSF4 mRNA (PMID 36331819)
- [perfluorooctane sulfonic acid co-treated with Pectins] results in decreased expression of HSP90B1 mRNA (PMID 36331819)
- [perfluorooctane sulfonic acid co-treated with Pectins] results in increased expression of HSPA4L mRNA (PMID 36331819)
- [perfluorooctane sulfonic acid co-treated with Pectins] results in decreased expression of HSPA5 mRNA (PMID 36331819)
- [perfluorooctane sulfonic acid co-treated with Pectins] results in increased expression of HSPB1 mRNA (PMID 36331819)
- [perfluorooctane sulfonic acid co-treated with Pectins] results in increased expression of HSPD1 mRNA (PMID 36331819)
- [perfluorooctane sulfonic acid co-treated with Pectins] results in increased expression of HSPE1 mRNA (PMID 36331819)
- [perfluorooctane sulfonic acid co-treated with Pectins] results in decreased expression of HSPG2 mRNA (PMID 36331819)
- [perfluorooctane sulfonic acid co-treated with Pectins] results in decreased expression of HSPH1 mRNA (PMID 36331819)
- [perfluorooctane sulfonic acid co-treated with Pectins] results in increased expression of HTATIP2 mRNA (PMID 36331819)
- [perfluorooctane sulfonic acid co-treated with Pectins] results in decreased expression of HTRA4 mRNA (PMID 36331819)
- [perfluorooctane sulfonic acid co-treated with Pectins] results in decreased expression of HYAL1 mRNA (PMID 36331819)
- [perfluorooctane sulfonic acid co-treated with Pectins] results in decreased expression of HYAL3 mRNA (PMID 36331819)
- [perfluorooctane sulfonic acid co-treated with Pectins] results in increased expression of HYI mRNA (PMID 36331819)
- [perfluorooctane sulfonic acid co-treated with Pectins] results in decreased expression of HYKK mRNA (PMID 36331819)
- [perfluorooctane sulfonic acid co-treated with Pectins] results in decreased expression of HYOU1 mRNA (PMID 36331819)
- [perfluorooctane sulfonic acid co-treated with Pectins] results in decreased expression of ID2 mRNA (PMID 36331819)
- [perfluorooctane sulfonic acid co-treated with Pectins] results in increased expression of IDH2 mRNA (PMID 36331819)
- [perfluorooctane sulfonic acid co-treated with Pectins] results in decreased expression of IDH3A mRNA (PMID 36331819)
- [perfluorooctane sulfonic acid co-treated with Pectins] results in increased expression of IDUA mRNA (PMID 36331819)
- [perfluorooctane sulfonic acid co-treated with Pectins] results in decreased expression of IER2 mRNA (PMID 36331819)
- [perfluorooctane sulfonic acid co-treated with Pectins] results in decreased expression of IFFO2 mRNA (PMID 36331819)
- [perfluorooctane sulfonic acid co-treated with Pectins] results in decreased expression of IFI27 mRNA (PMID 36331819)
- [perfluorooctane sulfonic acid co-treated with Pectins] results in increased expression of IFI27L2B mRNA (PMID 36331819)
- [perfluorooctane sulfonic acid co-treated with Pectins] results in decreased expression of IFI44 mRNA (PMID 36331819)
- [perfluorooctane sulfonic acid co-treated with Pectins] results in decreased expression of IFIT1 mRNA (PMID 36331819)
- [perfluorooctane sulfonic acid co-treated with Pectins] results in decreased expression of IFIT3 mRNA (PMID 36331819)
- [perfluorooctane sulfonic acid co-treated with Pectins] results in decreased expression of IFITM2 mRNA (PMID 36331819)
- [perfluorooctane sulfonic acid co-treated with Pectins] results in decreased expression of IFITM3 mRNA (PMID 36331819)
- [perfluorooctane sulfonic acid co-treated with Pectins] results in increased expression of IFT52 mRNA (PMID 36331819)
- [perfluorooctane sulfonic acid co-treated with Pectins] results in increased expression of IGF2R mRNA (PMID 36331819)
- [perfluorooctane sulfonic acid co-treated with Pectins] results in decreased expression of IGFALS mRNA (PMID 36331819)
- [perfluorooctane sulfonic acid co-treated with Pectins] results in increased expression of IGFBP3 mRNA (PMID 36331819)
- [perfluorooctane sulfonic acid co-treated with Pectins] results in decreased expression of IGFBP4 mRNA (PMID 36331819)
- [perfluorooctane sulfonic acid co-treated with Pectins] results in increased expression of IGHM mRNA (PMID 36331819)
- [perfluorooctane sulfonic acid co-treated with Pectins] results in decreased expression of IGTP mRNA (PMID 36331819)
- [perfluorooctane sulfonic acid co-treated with Pectins] results in decreased expression of IL13RA2 mRNA (PMID 36331819)
- [perfluorooctane sulfonic acid co-treated with Pectins] results in decreased expression of IL15RA mRNA (PMID 36331819)
- [perfluorooctane sulfonic acid co-treated with Pectins] results in decreased expression of IL18 mRNA (PMID 36331819)
- [perfluorooctane sulfonic acid co-treated with Pectins] results in decreased expression of IL1RAP mRNA (PMID 36331819)
- [perfluorooctane sulfonic acid co-treated with Pectins] results in increased expression of IL1RN mRNA (PMID 36331819)
- [perfluorooctane sulfonic acid co-treated with Pectins] results in decreased expression of IL2RB mRNA (PMID 36331819)
- [perfluorooctane sulfonic acid co-treated with Pectins] results in decreased expression of IL6ST mRNA (PMID 36331819)
- [perfluorooctane sulfonic acid co-treated with Pectins] results in increased expression of ILDR2 mRNA (PMID 36331819)
- [perfluorooctane sulfonic acid co-treated with Pectins] results in decreased expression of ILF3 mRNA (PMID 36331819)
- [perfluorooctane sulfonic acid co-treated with Pectins] results in increased expression of IMMP2L mRNA (PMID 36331819)
- [perfluorooctane sulfonic acid co-treated with Pectins] results in decreased expression of IMPA1 mRNA (PMID 36331819)
- [perfluorooctane sulfonic acid co-treated with Pectins] results in increased expression of IMPACT mRNA (PMID 36331819)
- [perfluorooctane sulfonic acid co-treated with Pectins] results in increased expression of IMPG2 mRNA (PMID 36331819)
- [perfluorooctane sulfonic acid co-treated with Pectins] results in increased expression of INF2 mRNA (PMID 36331819)
- [perfluorooctane sulfonic acid co-treated with Pectins] results in decreased expression of INHBC mRNA (PMID 36331819)
- [perfluorooctane sulfonic acid co-treated with Pectins] results in decreased expression of INHBE mRNA (PMID 36331819)
- [perfluorooctane sulfonic acid co-treated with Pectins] results in increased expression of INMT mRNA (PMID 36331819)
- [perfluorooctane sulfonic acid co-treated with Pectins] results in increased expression of INO80C mRNA (PMID 36331819)
- [perfluorooctane sulfonic acid co-treated with Pectins] results in decreased expression of INO80D mRNA (PMID 36331819)
- [perfluorooctane sulfonic acid co-treated with Pectins] results in decreased expression of INPPL1 mRNA (PMID 36331819)
- [perfluorooctane sulfonic acid co-treated with Pectins] results in increased expression of INSL6 mRNA (PMID 36331819)
- [perfluorooctane sulfonic acid co-treated with Pectins] results in increased expression of INSYN1 mRNA (PMID 36331819)
- [perfluorooctane sulfonic acid co-treated with Pectins] results in decreased expression of INTS5 mRNA (PMID 36331819)
- [perfluorooctane sulfonic acid co-treated with Pectins] results in decreased expression of INTS9 mRNA (PMID 36331819)
- [perfluorooctane sulfonic acid co-treated with Pectins] results in decreased expression of IP6K2 mRNA (PMID 36331819)
- [perfluorooctane sulfonic acid co-treated with Pectins] results in increased expression of IPO4 mRNA (PMID 36331819)
- [perfluorooctane sulfonic acid co-treated with Pectins] results in increased expression of IQCB1 mRNA (PMID 36331819)
- [perfluorooctane sulfonic acid co-treated with Pectins] results in decreased expression of IRAK2 mRNA (PMID 36331819)
- [perfluorooctane sulfonic acid co-treated with Pectins] results in decreased expression of IRF2BP2 mRNA (PMID 36331819)
- [perfluorooctane sulfonic acid co-treated with Pectins] results in decreased expression of IRF5 mRNA (PMID 36331819)
- [perfluorooctane sulfonic acid co-treated with Pectins] results in decreased expression of IRF6 mRNA (PMID 36331819)
- [perfluorooctane sulfonic acid co-treated with Pectins] results in decreased expression of IRF7 mRNA (PMID 36331819)
- [perfluorooctane sulfonic acid co-treated with Pectins] results in decreased expression of IRF9 mRNA (PMID 36331819)
- [perfluorooctane sulfonic acid co-treated with Pectins] results in decreased expression of IRGM1 mRNA (PMID 36331819)
- [perfluorooctane sulfonic acid co-treated with Pectins] results in decreased expression of IRGM2 mRNA (PMID 36331819)
- [perfluorooctane sulfonic acid co-treated with Pectins] results in decreased expression of IRS2 mRNA (PMID 36331819)
- [perfluorooctane sulfonic acid co-treated with Pectins] results in decreased expression of IRX1 mRNA (PMID 36331819)
- [perfluorooctane sulfonic acid co-treated with Pectins] results in decreased expression of ISG15 mRNA (PMID 36331819)
- [perfluorooctane sulfonic acid co-treated with Pectins] results in increased expression of ISOC2B mRNA (PMID 36331819)
- [perfluorooctane sulfonic acid co-treated with Pectins] results in decreased expression of ISYNA1 mRNA (PMID 36331819)
- [perfluorooctane sulfonic acid co-treated with Pectins] results in increased expression of ITFG1 mRNA (PMID 36331819)
- [perfluorooctane sulfonic acid co-treated with Pectins] results in decreased expression of ITGA5 mRNA (PMID 36331819)
- [perfluorooctane sulfonic acid co-treated with Pectins] results in decreased expression of ITIH1 mRNA (PMID 36331819)
- [perfluorooctane sulfonic acid co-treated with Pectins] results in decreased expression of ITIH2 mRNA (PMID 36331819)
- [perfluorooctane sulfonic acid co-treated with Pectins] results in decreased expression of ITIH3 mRNA (PMID 36331819)
- [perfluorooctane sulfonic acid co-treated with Pectins] results in decreased expression of ITIH4 mRNA (PMID 36331819)
- [perfluorooctane sulfonic acid co-treated with Pectins] results in increased expression of ITIH5 mRNA (PMID 36331819)
- [perfluorooctane sulfonic acid co-treated with Pectins] results in decreased expression of ITPKA mRNA (PMID 36331819)
- [perfluorooctane sulfonic acid co-treated with Pectins] results in decreased expression of ITSN1 mRNA (PMID 36331819)
- [perfluorooctane sulfonic acid co-treated with Pectins] results in increased expression of IZUMO4 mRNA (PMID 36331819)
- [perfluorooctane sulfonic acid co-treated with Pectins] results in increased expression of JOSD2 mRNA (PMID 36331819)
- [perfluorooctane sulfonic acid co-treated with Pectins] results in decreased expression of JTB mRNA (PMID 36331819)
- [perfluorooctane sulfonic acid co-treated with Pectins] results in decreased expression of KANK1 mRNA (PMID 36331819)
- [perfluorooctane sulfonic acid co-treated with Pectins] results in decreased expression of KAT6A mRNA (PMID 36331819)
- [perfluorooctane sulfonic acid co-treated with Pectins] results in increased expression of KBTBD12 mRNA (PMID 36331819)
- [perfluorooctane sulfonic acid co-treated with Pectins] results in decreased expression of KCNK10 mRNA (PMID 36331819)
- [perfluorooctane sulfonic acid co-treated with Pectins] results in decreased expression of KCNQ1OT1 mRNA (PMID 36331819)
- [perfluorooctane sulfonic acid co-treated with Pectins] results in decreased expression of KCTD11 mRNA (PMID 36331819)
- [perfluorooctane sulfonic acid co-treated with Pectins] results in decreased expression of KCTD21 mRNA (PMID 36331819)
- [perfluorooctane sulfonic acid co-treated with Pectins] results in decreased expression of KDM5C mRNA (PMID 36331819)
- [perfluorooctane sulfonic acid co-treated with Pectins] results in decreased expression of KDM6B mRNA (PMID 36331819)
- [perfluorooctane sulfonic acid co-treated with Pectins] results in decreased expression of KDR mRNA (PMID 36331819)
- [perfluorooctane sulfonic acid co-treated with Pectins] results in increased expression of KDSR mRNA (PMID 36331819)
- [perfluorooctane sulfonic acid co-treated with Pectins] results in decreased expression of KHK mRNA (PMID 36331819)
- [perfluorooctane sulfonic acid co-treated with Pectins] results in decreased expression of KHSRP mRNA (PMID 36331819)
- [perfluorooctane sulfonic acid co-treated with Pectins] results in decreased expression of KLB mRNA (PMID 36331819)
- [perfluorooctane sulfonic acid co-treated with Pectins] results in increased expression of KLF16 mRNA (PMID 36331819)
- [perfluorooctane sulfonic acid co-treated with Pectins] results in decreased expression of KLF4 mRNA (PMID 36331819)
- [perfluorooctane sulfonic acid co-treated with Pectins] results in decreased expression of KLHDC3 mRNA (PMID 36331819)
- [perfluorooctane sulfonic acid co-treated with Pectins] results in increased expression of KLHL5 mRNA (PMID 36331819)
- [perfluorooctane sulfonic acid co-treated with Pectins] results in increased expression of KLHL7 mRNA (PMID 36331819)
- [perfluorooctane sulfonic acid co-treated with Pectins] results in decreased expression of KMT2B mRNA (PMID 36331819)
- [perfluorooctane sulfonic acid co-treated with Pectins] results in increased expression of KMT5A mRNA (PMID 36331819)
- [perfluorooctane sulfonic acid co-treated with Pectins] results in decreased expression of KPNA1 mRNA (PMID 36331819)
- [perfluorooctane sulfonic acid co-treated with Pectins] results in decreased expression of KRIT1 mRNA (PMID 36331819)
- [perfluorooctane sulfonic acid co-treated with Pectins] results in increased expression of KRT18 mRNA (PMID 36331819)
- [perfluorooctane sulfonic acid co-treated with Pectins] results in increased expression of KRT23 mRNA (PMID 36331819)
- [perfluorooctane sulfonic acid co-treated with Pectins] results in increased expression of KRT8 mRNA (PMID 36331819)
- [perfluorooctane sulfonic acid co-treated with Pectins] results in decreased expression of KYNU mRNA (PMID 36331819)
- [perfluorooctane sulfonic acid co-treated with Pectins] results in increased expression of L3HYPDH mRNA (PMID 36331819)
- [perfluorooctane sulfonic acid co-treated with Pectins] results in decreased expression of LAMA3 mRNA (PMID 36331819)
- [perfluorooctane sulfonic acid co-treated with Pectins] results in decreased expression of LAMB2 mRNA (PMID 36331819)
- [perfluorooctane sulfonic acid co-treated with Pectins] results in decreased expression of LAMB3 mRNA (PMID 36331819)
- [perfluorooctane sulfonic acid co-treated with Pectins] results in increased expression of LAMC1 mRNA (PMID 36331819)
- [perfluorooctane sulfonic acid co-treated with Pectins] results in increased expression of LAMTOR1 mRNA (PMID 36331819)
- [perfluorooctane sulfonic acid co-treated with Pectins] results in increased expression of LAPTM4B mRNA (PMID 36331819)
- [perfluorooctane sulfonic acid co-treated with Pectins] results in decreased expression of LARP1 mRNA (PMID 36331819)
- [perfluorooctane sulfonic acid co-treated with Pectins] results in decreased expression of LARP7 mRNA (PMID 36331819)
- [perfluorooctane sulfonic acid co-treated with Pectins] results in increased expression of LARS2 mRNA (PMID 36331819)
- [perfluorooctane sulfonic acid co-treated with Pectins] results in decreased expression of LCAT mRNA (PMID 36331819)
- [perfluorooctane sulfonic acid co-treated with Pectins] results in decreased expression of LCK mRNA (PMID 36331819)
- [perfluorooctane sulfonic acid co-treated with Pectins] results in increased expression of LCN2 mRNA (PMID 36331819)
- [perfluorooctane sulfonic acid co-treated with Pectins] results in increased expression of LDB3 mRNA (PMID 36331819)
- [perfluorooctane sulfonic acid co-treated with Pectins] results in decreased expression of LDHA mRNA (PMID 36331819)
- [perfluorooctane sulfonic acid co-treated with Pectins] results in decreased expression of LEPR mRNA (PMID 36331819)
- [perfluorooctane sulfonic acid co-treated with Pectins] results in decreased expression of LETM1 mRNA (PMID 36331819)
- [perfluorooctane sulfonic acid co-treated with Pectins] results in increased expression of LGALS1 mRNA (PMID 36331819)
- [perfluorooctane sulfonic acid co-treated with Pectins] results in decreased expression of LGALS8 mRNA (PMID 36331819)
- [perfluorooctane sulfonic acid co-treated with Pectins] results in decreased expression of LGALS9 mRNA (PMID 36331819)
- [perfluorooctane sulfonic acid co-treated with Pectins] results in decreased expression of LGR5 mRNA (PMID 36331819)
- [perfluorooctane sulfonic acid co-treated with Pectins] results in decreased expression of LHX6 mRNA (PMID 36331819)
- [perfluorooctane sulfonic acid co-treated with Pectins] results in decreased expression of LIFR mRNA (PMID 36331819)
- [perfluorooctane sulfonic acid co-treated with Pectins] results in increased expression of LIG1 mRNA (PMID 36331819)
- [perfluorooctane sulfonic acid co-treated with Pectins] results in decreased expression of LIG3 mRNA (PMID 36331819)
- [perfluorooctane sulfonic acid co-treated with Pectins] results in increased expression of LIMD2 mRNA (PMID 36331819)
- [perfluorooctane sulfonic acid co-treated with Pectins] results in increased expression of LIMK1 mRNA (PMID 36331819)
- [perfluorooctane sulfonic acid co-treated with Pectins] results in increased expression of LINGO4 mRNA (PMID 36331819)
- [perfluorooctane sulfonic acid co-treated with Pectins] results in decreased expression of LIPG mRNA (PMID 36331819)
- [perfluorooctane sulfonic acid co-treated with Pectins] results in increased expression of LIPO3 mRNA (PMID 36331819)
- [perfluorooctane sulfonic acid co-treated with Pectins] results in increased expression of LMBR1 mRNA (PMID 36331819)
- [perfluorooctane sulfonic acid co-treated with Pectins] results in increased expression of LMNA mRNA (PMID 36331819)
- [perfluorooctane sulfonic acid co-treated with Pectins] results in decreased expression of LNCPPARA mRNA (PMID 36331819)
- [perfluorooctane sulfonic acid co-treated with Pectins] results in decreased expression of LOXL4 mRNA (PMID 36331819)
- [perfluorooctane sulfonic acid co-treated with Pectins] results in increased expression of LPCAT3 mRNA (PMID 36331819)
- [perfluorooctane sulfonic acid co-treated with Pectins] results in decreased expression of LPIN1 mRNA (PMID 36331819)
- [perfluorooctane sulfonic acid co-treated with Pectins] results in increased expression of LPL mRNA (PMID 36331819)
- [perfluorooctane sulfonic acid co-treated with Pectins] results in decreased expression of LRFN3 mRNA (PMID 36331819)
- [perfluorooctane sulfonic acid co-treated with Pectins] results in decreased expression of LRG1 mRNA (PMID 36331819)
- [perfluorooctane sulfonic acid co-treated with Pectins] results in decreased expression of LRIG1 mRNA (PMID 36331819)
- [perfluorooctane sulfonic acid co-treated with Pectins] results in decreased expression of LRIT1 mRNA (PMID 36331819)
- [perfluorooctane sulfonic acid co-treated with Pectins] results in decreased expression of LRIT2 mRNA (PMID 36331819)
- [perfluorooctane sulfonic acid co-treated with Pectins] results in decreased expression of LRP1 mRNA (PMID 36331819)
- [perfluorooctane sulfonic acid co-treated with Pectins] results in decreased expression of LRP5 mRNA (PMID 36331819)
- [perfluorooctane sulfonic acid co-treated with Pectins] results in increased expression of LRRC39 mRNA (PMID 36331819)
- [perfluorooctane sulfonic acid co-treated with Pectins] results in increased expression of LRRC51 mRNA (PMID 36331819)
- [perfluorooctane sulfonic acid co-treated with Pectins] results in decreased expression of LRTM1 mRNA (PMID 36331819)
- [perfluorooctane sulfonic acid co-treated with Pectins] results in increased expression of LRTM2 mRNA (PMID 36331819)
- [perfluorooctane sulfonic acid co-treated with Pectins] results in increased expression of LSM10 mRNA (PMID 36331819)
- [perfluorooctane sulfonic acid co-treated with Pectins] results in increased expression of LSM3 mRNA (PMID 36331819)
- [perfluorooctane sulfonic acid co-treated with Pectins] results in increased expression of LSM7 mRNA (PMID 36331819)
- [perfluorooctane sulfonic acid co-treated with Pectins] results in decreased expression of LTB4R1 mRNA (PMID 36331819)
- [perfluorooctane sulfonic acid co-treated with Pectins] results in decreased expression of LTB4R2 mRNA (PMID 36331819)
- [perfluorooctane sulfonic acid co-treated with Pectins] results in decreased expression of LTC4S mRNA (PMID 36331819)
- [perfluorooctane sulfonic acid co-treated with Pectins] results in decreased expression of LUC7L2 mRNA (PMID 36331819)
- [perfluorooctane sulfonic acid co-treated with Pectins] results in decreased expression of LURAP1L mRNA (PMID 36331819)
- [perfluorooctane sulfonic acid co-treated with Pectins] results in increased expression of LY6D mRNA (PMID 36331819)
- [perfluorooctane sulfonic acid co-treated with Pectins] results in decreased expression of LY6E mRNA (PMID 36331819)
- [perfluorooctane sulfonic acid co-treated with Pectins] results in increased expression of LY96 mRNA (PMID 36331819)
- [perfluorooctane sulfonic acid co-treated with Pectins] results in increased expression of LYPLAL1 mRNA (PMID 36331819)
- [perfluorooctane sulfonic acid co-treated with Pectins] results in increased expression of LYRM7 mRNA (PMID 36331819)
- [perfluorooctane sulfonic acid co-treated with Pectins] results in increased expression of LYSMD2 mRNA (PMID 36331819)
- [perfluorooctane sulfonic acid co-treated with Pectins] results in increased expression of M6PR mRNA (PMID 36331819)
- [perfluorooctane sulfonic acid co-treated with Pectins] results in increased expression of MAD2L1 mRNA (PMID 36331819)
- [perfluorooctane sulfonic acid co-treated with Pectins] results in increased expression of MAFF mRNA (PMID 36331819)
- [perfluorooctane sulfonic acid co-treated with Pectins] results in increased expression of MAGED2 mRNA (PMID 36331819)
- [perfluorooctane sulfonic acid co-treated with Pectins] results in decreased expression of MAGI3 mRNA (PMID 36331819)
- [perfluorooctane sulfonic acid co-treated with Pectins] results in decreased expression of MAML1 mRNA (PMID 36331819)
- [perfluorooctane sulfonic acid co-treated with Pectins] results in decreased expression of MAN1A2 mRNA (PMID 36331819)
- [perfluorooctane sulfonic acid co-treated with Pectins] results in decreased expression of MANF mRNA (PMID 36331819)
- [perfluorooctane sulfonic acid co-treated with Pectins] results in increased expression of MAOA mRNA (PMID 36331819)
- [perfluorooctane sulfonic acid co-treated with Pectins] results in increased expression of MAP2K3 mRNA (PMID 36331819)
- [perfluorooctane sulfonic acid co-treated with Pectins] results in decreased expression of MAP3K11 mRNA (PMID 36331819)
- [perfluorooctane sulfonic acid co-treated with Pectins] results in decreased expression of MAP4K5 mRNA (PMID 36331819)
- [perfluorooctane sulfonic acid co-treated with Pectins] results in decreased expression of MAP7 mRNA (PMID 36331819)
- [perfluorooctane sulfonic acid co-treated with Pectins] results in decreased expression of MAPK7 mRNA (PMID 36331819)
- [perfluorooctane sulfonic acid co-treated with Pectins] results in decreased expression of MAPKAPK3 mRNA (PMID 36331819)
- [perfluorooctane sulfonic acid co-treated with Pectins] results in increased expression of MAPRE3 mRNA (PMID 36331819)
- [perfluorooctane sulfonic acid co-treated with Pectins] results in increased expression of MARCHF7 mRNA (PMID 36331819)
- [perfluorooctane sulfonic acid co-treated with Pectins] results in decreased expression of MARCO mRNA (PMID 36331819)
- [perfluorooctane sulfonic acid co-treated with Pectins] results in decreased expression of MARK3 mRNA (PMID 36331819)
- [perfluorooctane sulfonic acid co-treated with Pectins] results in decreased expression of MARK4 mRNA (PMID 36331819)
- [perfluorooctane sulfonic acid co-treated with Pectins] results in decreased expression of MASP2 mRNA (PMID 36331819)
- [perfluorooctane sulfonic acid co-treated with Pectins] results in decreased expression of MAVS mRNA (PMID 36331819)
- [perfluorooctane sulfonic acid co-treated with Pectins] results in decreased expression of MBD1 mRNA (PMID 36331819)
- [perfluorooctane sulfonic acid co-treated with Pectins] results in decreased expression of MBD5 mRNA (PMID 36331819)
- [perfluorooctane sulfonic acid co-treated with Pectins] results in decreased expression of MBL1 mRNA (PMID 36331819)
- [perfluorooctane sulfonic acid co-treated with Pectins] results in decreased expression of MBL2 mRNA (PMID 36331819)
- [perfluorooctane sulfonic acid co-treated with Pectins] results in increased expression of MBLAC2 mRNA (PMID 36331819)
- [perfluorooctane sulfonic acid co-treated with Pectins] results in increased expression of MBNL2 mRNA (PMID 36331819)
- [perfluorooctane sulfonic acid co-treated with Pectins] results in decreased expression of MCC mRNA (PMID 36331819)
- [perfluorooctane sulfonic acid co-treated with Pectins] results in decreased expression of MCM10 mRNA (PMID 36331819)
- [perfluorooctane sulfonic acid co-treated with Pectins] results in increased expression of MCM2 mRNA (PMID 36331819)
- [perfluorooctane sulfonic acid co-treated with Pectins] results in increased expression of MCOLN2 mRNA (PMID 36331819)
- [perfluorooctane sulfonic acid co-treated with Pectins] results in increased expression of MCPH1 mRNA (PMID 36331819)
- [perfluorooctane sulfonic acid co-treated with Pectins] results in increased expression of MDH2 mRNA (PMID 36331819)
- [perfluorooctane sulfonic acid co-treated with Pectins] results in increased expression of ME1 mRNA (PMID 36331819)
- [perfluorooctane sulfonic acid co-treated with Pectins] results in increased expression of MED21 mRNA (PMID 36331819)
- [perfluorooctane sulfonic acid co-treated with Pectins] results in increased expression of MEIG1 mRNA (PMID 36331819)
- [perfluorooctane sulfonic acid co-treated with Pectins] results in increased expression of MESP2 mRNA (PMID 36331819)
- [perfluorooctane sulfonic acid co-treated with Pectins] results in increased expression of METAP1D mRNA (PMID 36331819)
- [perfluorooctane sulfonic acid co-treated with Pectins] results in decreased expression of METTL23 mRNA (PMID 36331819)
- [perfluorooctane sulfonic acid co-treated with Pectins] results in increased expression of METTL27 mRNA (PMID 36331819)
- [perfluorooctane sulfonic acid co-treated with Pectins] results in decreased expression of METTL3 mRNA (PMID 36331819)
- [perfluorooctane sulfonic acid co-treated with Pectins] results in increased expression of METTL9 mRNA (PMID 36331819)
- [perfluorooctane sulfonic acid co-treated with Pectins] results in increased expression of MFGE8 mRNA (PMID 36331819)
